MNXR148484: UDP-alpha-D-galactose:glycosaminoglycan D-galactosyltransferase

Reaction: UDP (MNXM1102128) + H(+) (MNXM1) + a D-galactosylglycosaminoglycan (MNXM8492) = UDP-alpha-D-galactose (MNXM1104754) + a glycosaminoglycan (MNXM8683)
Mass and charge balanced.
Compounds:
- UDP (MNXM1102128; chebi:58223), C9H11N2O12P2, charge -3, SMILES O=C1C=CN([C@@H]2O[C@H](COP(=O)([O-])OP(=O)([O-])[O-])[C@@H](O)[C@H]2O)C(=O)N1
- H(+) (MNXM1; mnx:PROTON), H, charge 1, SMILES [H+]
- a D-galactosylglycosaminoglycan (MNXM8492; metacycM:D-Galactosylglycosaminoglycans), C21H35NO19S, charge 0, SMILES CC(O)=NC1[C@H](C)O[C@H](COS(=O)(=O)O)[C@H](O)[C@@H]1O[C@@H]1O[C@H](C(=O)O)C(O)C(O)C1O[C@@H]1O[C@H](CO)[C@H](O)[C@H](O)C1O
- UDP-alpha-D-galactose (MNXM1104754; chebi:66914), C15H22N2O17P2, charge -2, SMILES O=C1C=CN([C@@H]2O[C@H](COP(=O)([O-])OP(=O)([O-])O[C@H]3O[C@H](CO)[C@H](O)[C@H](O)[C@H]3O)[C@@H](O)[C@H]2O)C(=O)N1
- a glycosaminoglycan (MNXM8683; metacycM:Glycosaminoglycans), C15H25NO14S, charge 0, SMILES CC(O)=NC1[C@H](C)O[C@H](COS(=O)(=O)O)[C@H](O)[C@@H]1O[C@@H]1O[C@H](C(=O)O)C(O)C(O)C1O
EC numbers: 2.4.1.74 (glycosaminoglycan galactosyltransferase)

The same reaction in each source database:
- KEGG R03981 (UDP-alpha-D-galactose:glycosaminoglycan D-galactosyltransferase): UDP-alpha-D-galactose + Glycosaminoglycan <=> UDP + D-Galactosylglycosaminoglycan
- MetaCyc 2.4.1.74-RXN: UDP-alpha-D-galactose + a glycosaminoglycan => a D-galactosylglycosaminoglycan + UDP + H+
- ModelSEED rxn06544 (UDPgalactose:glycosaminoglycan D-galactosyltransferase; R03981; UDP-alpha-D-galactose:glycosaminoglycan D-galactosyltransferase): UDP-galactose + Glycosaminoglycan = UDP + D-Galactosylglycosaminoglycan
- ModelSEED rxn17613 (uridine diphosphogalactose-mucopolysaccharide galactosyltransferase; 2.4.1.74-RXN.c; UDP-galactose:glycosaminoglycan D-galactosyltransferase; glycosaminoglycan galactosyltransferase): UDP-galactose + Glycosaminoglycans = UDP + D-Galactosylglycosaminoglycans
- ModelSEED rxn46195: Glycosaminoglycans + UDP-D-galactopyranose = UDP + D-Galactosylglycosaminoglycans
